# lipopolysaccharide heptosyltransferase I
KEGG ortholog K02841
Symbol: waaC, rfaC
EC: 2.4.99.23

[Pathways]
Lipopolysaccharide biosynthesis (map00540)
Metabolic pathways (map01100)

[Functional classification]
KEGG Orthology (KO) > Brite Hierarchies > Protein families: metabolism > Lipopolysaccharide biosynthesis proteins
Enzymes > 2. Transferases > 2.4  Glycosyltransferases > 2.4.99  Transferring other glycosyl groups > 2.4.99.23  lipopolysaccharide heptosyltransferase I
Lipopolysaccharide biosynthesis proteins > Core region

[Genes in model organisms]
Escherichia coli K-12 MG1655: waaC
Pseudomonas aeruginosa PAO1: waaC

[Cross-references]
COG: COG0859
GO: 0008920
CAZy: GT9

[References]
Gronow S et al. Comparative functional characterization in vitro of heptosyltransferase I (WaaC) and II (WaaF) from Escherichia coli. Eur J Biochem 267:6602-11 (2000) doi:10.1046/j.1432-1327.2000.01754.x
